OptFlux repository model iFF708: Asparagine metabolism
Organism: an organism that the file does not name
4 reactions.

- L-asparagine → L-aspartate + NH3 in the cytosol. L-asparaginase 1, no gene assigned.
- L-asparagine → L-aspartate + NH3 in the cytosol. L-asparaginase 2, no gene assigned.
- L-asparagine → L-aspartate + NH3 in the cytosol. L-asparaginase 2, no gene assigned.
- L-asparagine → L-aspartate + NH3 in the cytosol. L-asparaginase 2, no gene assigned.